SBML model, repository Nathaniel-Wolff/qspio-mkras-vax: Immune Oncology Model (part 5 of 7)

269. Reaction_269: iCAF => (nothing)
   rate = mw1888e430_76c2_48a4_b0c0_cf6e1bf9adce * mwc389aac0_969d_44c4_8f93_550397c9b65c * mw8039ec29_4246_44f2_a00a_aee3a5af34cb / (mw0437334f_b583_45ed_91ca_2ba10e33bb97^2 + mw8039ec29_4246_44f2_a00a_aee3a5af34cb) * (1 - mw0c436822_fdab_457c_b536_3ed7c41e2c71)
   iCAF clearance upon tumor eradication (suppressed by stiff ECM niche)
270. Reaction_270: myCAF => (nothing)
   rate = mw1888e430_76c2_48a4_b0c0_cf6e1bf9adce * mw7d63d6f6_8717_4940_adb3_14c4395c47f1 * mw8039ec29_4246_44f2_a00a_aee3a5af34cb / (mw0437334f_b583_45ed_91ca_2ba10e33bb97^2 + mw8039ec29_4246_44f2_a00a_aee3a5af34cb) * (1 - mw0c436822_fdab_457c_b536_3ed7c41e2c71)
   myCAF clearance upon tumor eradication (suppressed by stiff ECM niche)
271. Reaction_271: apCAF => (nothing)
   rate = mw1888e430_76c2_48a4_b0c0_cf6e1bf9adce * mw4a18fb8a_e2ea_4374_ac90_97804f40e2f7 * mw8039ec29_4246_44f2_a00a_aee3a5af34cb / (mw0437334f_b583_45ed_91ca_2ba10e33bb97^2 + mw8039ec29_4246_44f2_a00a_aee3a5af34cb) * (1 - mw0c436822_fdab_457c_b536_3ed7c41e2c71)
   apCAF clearance upon tumor eradication (suppressed by stiff ECM niche)
272. Reaction_272: qPSC => (nothing)
   rate = mw603ce118_cdb5_4b71_9be4_686a9ec277db * mw8ce20c26_9809_40e3_9dd7_01440e1c9bb6
   Constitutive death of quiescent PSCs
273. Reaction_273: iCAF => (nothing)
   rate = mw62ae4ca7_99d2_4096_af03_166a18ba2391 * mwc389aac0_969d_44c4_8f93_550397c9b65c
   Constitutive death of iCAFs
274. Reaction_274: myCAF => (nothing)
   rate = mwf0e6e0f9_256b_4d6f_98e0_3d11d3f830b7 * mw7d63d6f6_8717_4940_adb3_14c4395c47f1
   Constitutive death of myCAFs
275. Reaction_275: apCAF => (nothing)
   rate = mw8b02b7d0_166d_4e8f_8aee_17fb8c887cae * mw4a18fb8a_e2ea_4374_ac90_97804f40e2f7
   Constitutive death of apCAFs
276. Reaction_276: (nothing) => collagen
   rate = mwd4d2f4b2_8b93_478f_bc31_64cf172a19af * (1 - mw1f49a0c2_43ac_4943_9d0e_4866900b5e20 / mwa2c5798c_5758_40cb_86fb_7e0e67bbf807) * mw7d63d6f6_8717_4940_adb3_14c4395c47f1 * (mw7642b700_0967_4ad1_82b2_1542a4b86708 + (1 - mw7642b700_0967_4ad1_82b2_1542a4b86708) * mwe2b4be54_458f_43c3_9c95_eb501a93b6f2 / (mwbe324d9e_797b_4564_baa7_eef1d2fb2f2e + mwe2b4be54_458f_43c3_9c95_eb501a93b6f2))
   Collagen secretion by myCAFs (logistic (1-phi/phi_col_max) cap, f_col_basal + (1-f_col_basal)*H_TGFb_col)
277. Reaction_277: collagen => (nothing)
   rate = (mwb354d741_4ad8_4cb9_8f6c_d4e02c2655b6 + mwbf478f8b_5dad_434e_9539_ebf9dd6b6a3e * mw0e44cd9c_d37d_4fd4_b4d0_8201e460d534 / mw17b20b77_5482_4e77_94bb_38244168aa38 * mwfc4aab79_9a61_46d9_bf8a_d5b848d4979e) * mw9fffefb8_cdd1_4ce2_b0c0_89fd7c176392
   Collagen degradation: constitutive turnover + M2 MMP activity gated by f_nascent (LOX-crosslinking shield)
278. Reaction_278: (nothing) => CXCL12
   rate = mwebc5081e_cf92_474d_81d9_405bee1fb2dd * mwc389aac0_969d_44c4_8f93_550397c9b65c
   CXCL12 secretion by iCAFs (T cell exclusion, Elyada 2019, Ogawa 2021)
279. Reaction_279: (nothing) => CXCL12
   rate = mw5c57f343_5ea5_43ea_a8a7_3ffbd3e50b82 * mw0437334f_b583_45ed_91ca_2ba10e33bb97
   CXCL12 secretion by PDAC tumor cells (Feig et al. 2013)
280. Reaction_280: CXCL12 => (nothing)
   rate = mw2bd62dff_119a_4cdd_9db7_dd692dc418d1 * mwfe56bff3_3643_4d84_b89f_e254b9871ea6 * mw17b20b77_5482_4e77_94bb_38244168aa38
   CXCL12 degradation in tumor
281. Reaction_281: (nothing) => IL6
   rate = mw662e42cf_27a4_41c9_aaef_1eed01e74ea1 * mwc389aac0_969d_44c4_8f93_550397c9b65c
   IL-6 secretion by iCAFs (drives MDSC recruitment and M2 polarization)
282. Reaction_282: (nothing) => IL6
   rate = mw728f6255_0d85_43d2_80cb_230b0a494a3e * mw0437334f_b583_45ed_91ca_2ba10e33bb97
   IL-6 secretion by PDAC cancer cells (van Duijneveldt 2020 DOI:10.1042/CS20191211)
283. Reaction_283: (nothing) => IL6
   rate = mwc1c53cfc_459e_4afb_8207_aee0598ba295 * (mw46f59587_50a2_4436_88b8_96cfe271a4ee + mw0e44cd9c_d37d_4fd4_b4d0_8201e460d534)
   IL-6 secretion by TAMs, M1+M2 pooled (van Duijneveldt 2020 DOI:10.1042/CS20191211)
284. Reaction_284: IL6 => (nothing)
   rate = mw2167562d_5ed9_446f_ad75_5545db16e2e9 * mwf93970f3_2e09_403b_b0b8_dcf345702afc * mw17b20b77_5482_4e77_94bb_38244168aa38
   IL-6 degradation in tumor
285. Reaction_285: (nothing) => IL1
   rate = mwcdc61f9a_c723_4ff4_9cdf_db14b43f1689 * mw0437334f_b583_45ed_91ca_2ba10e33bb97
   IL-1alpha secretion by cancer cells
286. Reaction_286: IL1 => (nothing)
   rate = mw80b63229_093a_4e38_837c_7ae49c0462ed * mwcbbf2573_5986_4a60_9155_fae589793f68 * mw17b20b77_5482_4e77_94bb_38244168aa38
   IL-1alpha degradation in tumor
287. Reaction_287: (nothing) => CCL5
   rate = mw27aee424_fdcb_4ee0_ad7e_4e2024c04945 * mwc389aac0_969d_44c4_8f93_550397c9b65c
   CCL5 secretion by iCAFs (inflammatory chemokine, Treg recruitment)
288. Reaction_288: P1 [V_T] => (nothing)
   rate = mw33bb0f27_4779_4806_8a28_13fb5a27eb82 * mw4a18fb8a_e2ea_4374_ac90_97804f40e2f7 * mwda0567b8_c0eb_44ff_9f7a_fda5e8398b0b * mw17b20b77_5482_4e77_94bb_38244168aa38
   Antigen sequestration by apCAFs (competes with professional APC uptake, Elyada 2019)
289. Reaction_289: Th [V_T] => Treg [V_T]
   rate = mw16411d2c_0210_4611_bc16_30c818598807 * mw208a5674_dcd4_4819_bdff_7ea0a209fe30 * mw4a18fb8a_e2ea_4374_ac90_97804f40e2f7 / (mw4a18fb8a_e2ea_4374_ac90_97804f40e2f7 + mwa52ebf71_b799_4f78_a9a3_44ba60538646) * mwe49d50ff_6051_40ae_bbe3_a0fdccd6a4ba
   Tolerogenic Th->Treg conversion by apCAFs (antigen-dependent, Elyada 2019)
290. Reaction_290: (nothing) => VEGF
   rate = mwa5ea0327_69ab_4cef_90d7_ca72e4fc3651 * mw7d63d6f6_8717_4940_adb3_14c4395c47f1
   Angiogenic factor secretion by myCAFs (complements M2 macrophage secretion)
291. Reaction_291: (nothing) => NK [V_P]
   rate = mw3a055341_fd9e_4526_a153_096f2b0610dc * mwe006f18a_eed7_406c_914b_4f4ca9eefe6b
   NK cell production in peripheral compartment
292. Reaction_292: NK [V_P] => (nothing)
   rate = mw3a055341_fd9e_4526_a153_096f2b0610dc * mw4c1cf73d_a4a2_4635_8f73_cf615673bbce
   NK cell turnover in peripheral compartment
293. Reaction_293: (nothing) => NK [V_T]
   rate = mwe4019f2c_6c5b_4000_8581_07ca5fb6f9ee * mw17b20b77_5482_4e77_94bb_38244168aa38 * mw0437334f_b583_45ed_91ca_2ba10e33bb97^2 / (mw0437334f_b583_45ed_91ca_2ba10e33bb97^2 + mw8039ec29_4246_44f2_a00a_aee3a5af34cb) * (1 - mw6b0e801b_b982_4dfc_8885_31589a55ff1c) * mw0c97758d_409a_4013_b7e5_55dac1de01f9
   NK cell recruitment to tumor (tumor-presence gated, CXCL12-opposed, vascular-access gated H_vasc)
294. Reaction_294: NK [V_T] => (nothing)
   rate = mw4e32bd32_65ca_4c74_9284_22637d7d1937 * mwc109df34_65c9_45cb_a62d_05b7d0dae682
   NK cell death in tumor
295. Reaction_295: NK [V_T] => (nothing)
   rate = mw1888e430_76c2_48a4_b0c0_cf6e1bf9adce * mwc109df34_65c9_45cb_a62d_05b7d0dae682 * mw8039ec29_4246_44f2_a00a_aee3a5af34cb / (mw0437334f_b583_45ed_91ca_2ba10e33bb97^2 + mw8039ec29_4246_44f2_a00a_aee3a5af34cb)
   NK cell clearance upon tumor eradication
296. Reaction_296: (nothing) => IFNg [V_T]
   rate = mw1f05cf92_0e0f_4588_8d37_171f0aef4b51 * mwc109df34_65c9_45cb_a62d_05b7d0dae682 * (1 - mwd69e64c2_c293_4887_8f42_22ccf1233756) * (1 + mwd41b38bb_9a6e_435d_8a88_6e30e8ca3a37)
   IFNg secretion by NK cells (suppressed by TGFb, enhanced by IL-12)
297. Reaction_297: (nothing) => XCL1
   rate = mw6ede8648_6850_4daf_9e8c_1605e03ff703 * mwc109df34_65c9_45cb_a62d_05b7d0dae682 * (1 - mwd69e64c2_c293_4887_8f42_22ccf1233756) * (1 + mwd41b38bb_9a6e_435d_8a88_6e30e8ca3a37)
   XCL1 secretion by NK cells (suppressed by TGFb, enhanced by IL-12)
298. Reaction_298: XCL1 => (nothing)
   rate = mw4543abf6_3c81_4804_9e07_81e3b8a622c6 * mwe3365f2f_71c3_4e59_a86a_ba5d57ab7293 * mw17b20b77_5482_4e77_94bb_38244168aa38
   XCL1 degradation
299. Reaction_299: C1 => C_x
   rate = mw674ba3e1_f25b_4c77_bc86_730fa82e5392 * mw0c5ae135_8e9b_4e40_8c7f_cffeafb74ffb * mwc109df34_65c9_45cb_a62d_05b7d0dae682 / (mwc109df34_65c9_45cb_a62d_05b7d0dae682 + mw62ffbdd8_746c_4ea2_8562_563d6ac460e6 * mw0437334f_b583_45ed_91ca_2ba10e33bb97 + mwcd72394b_81c8_40bc_9136_42237090f102) * (1 - mw86078612_4868_4353_85c0_c46ce5f8d9f2) * (1 - mwd69e64c2_c293_4887_8f42_22ccf1233756) * (1 - mw90c7d35d_ecf2_49a7_ba36_54a8122a4a22) * (1 + mwd41b38bb_9a6e_435d_8a88_6e30e8ca3a37)
   NK cell-mediated killing of cancer cell
300. Reaction_300: (nothing) => CXCL9
   rate = mw8b855659_7f0c_4549_bbea_ba2d54ea42eb * (mw0437334f_b583_45ed_91ca_2ba10e33bb97 + mw46f59587_50a2_4436_88b8_96cfe271a4ee + mwfe1c003e_a6da_4c6d_aa16_da67b767ae69) * mw3c4846a4_e4f6_49e3_8ad8_88a0420f348b
   CXCL9/10 production (IFNg-dependent, by tumor cells, M1 macrophages, and cDC1s)
301. Reaction_301: CXCL9 => (nothing)
   rate = mw847ef32b_c012_4987_b274_29b740e5f9b7 * mw167d5273_0372_4475_92fe_d30569ea7e16 * mw17b20b77_5482_4e77_94bb_38244168aa38
   CXCL9/10 degradation in tumor compartment
302. Reaction_302: CD8 [V_C] => CD8 [V_T]
   rate = mwba4c1e53_391e_4406_b351_a1e4a21f90b7 * mw17b20b77_5482_4e77_94bb_38244168aa38 * mwb9d8eb6e_1269_47a8_b01b_49f20278955f * mwb3b4b379_4475_44a8_9c45_48ca85717cf8 * (1 - mw6b0e801b_b982_4dfc_8885_31589a55ff1c) * mw0c97758d_409a_4013_b7e5_55dac1de01f9
   CXCR3-dependent CD8 T cell recruitment (additive, CXCL9-driven, CXCL12-opposed, vascular-access gated)
303. Reaction_303: Th [V_C] => Th [V_T]
   rate = mw96645137_be47_4092_9db7_2fe369f5ebdf * mw17b20b77_5482_4e77_94bb_38244168aa38 * mw5867c068_69db_4bcc_8433_37fc0c0daeb5 * mwb3b4b379_4475_44a8_9c45_48ca85717cf8 * (1 - mw6b0e801b_b982_4dfc_8885_31589a55ff1c) * mw0c97758d_409a_4013_b7e5_55dac1de01f9
   CXCR3-dependent Th1 recruitment (additive, CXCL9-driven, CXCL12-opposed, vascular-access gated)
304. Reaction_304: (nothing) => NK [V_T]
   rate = mw97698bcc_7214_4379_a414_badafc3c06d5 * mw17b20b77_5482_4e77_94bb_38244168aa38 * mw0437334f_b583_45ed_91ca_2ba10e33bb97^2 / (mw0437334f_b583_45ed_91ca_2ba10e33bb97^2 + mw8039ec29_4246_44f2_a00a_aee3a5af34cb) * mwb3b4b379_4475_44a8_9c45_48ca85717cf8 * (1 - mw6b0e801b_b982_4dfc_8885_31589a55ff1c) * mw0c97758d_409a_4013_b7e5_55dac1de01f9
   CXCR3-dependent NK cell recruitment (tumor-gated, CXCL9-driven, CXCL12-opposed, vascular-access gated)
305. GVAX_clearance_ID: GVAX_cells => (nothing)
   rate = mw2d2e9573_5baf_419d_9124_f54be501bf86 * mw5494793b_87ae_4cb6_a64b_14c046c36d08
   GVAX cell clearance at injection site
306. GMCSF_production_ID: (nothing) => GMCSF
   rate = mw57c401be_ec0b_4853_96c6_0cb3102116ba * mw5494793b_87ae_4cb6_a64b_14c046c36d08 * mwd28b2751_19af_4af9_9d17_3fe312cebb4a
   GM-CSF production by GVAX cells at injection site
307. GMCSF_degradation_ID: GMCSF => (nothing)
   rate = mw59a6b05b_ef89_4c20_bdd3_44d34498b780 * mw024db249_763e_41d4_8fb1_d09d2dceafe9
   GM-CSF degradation at injection site
308. GVAX_antigen_release_ID: (nothing) => P1_GVAX
   rate = mwf4fb5890_1d5d_4d75_a9ef_933d072d667b * mw2d2e9573_5baf_419d_9124_f54be501bf86 * mw5494793b_87ae_4cb6_a64b_14c046c36d08
309. P1_degradation_ID: P1_GVAX => (nothing)
   rate = mwa452522a_2aa4_478a_8505_886dfdda0223 * mwf7a13b52_5749_41d2_9fdc_d35d78db2bad
310. APC_recruitment_ID: (nothing) => APC
   rate = (mw89ea82e7_607b_4ccc_bff0_2ae77a34277e + mw6f044338_d77a_4de9_a3e6_c31257f5b114 * mw3fc20740_66a4_4a8d_a0c3_5f078230babc) * mwa1822738_668c_4b8d_b9e4_66bfcce8d675 / (mwa1822738_668c_4b8d_b9e4_66bfcce8d675 + mwabe3dba6_9865_4672_aa9f_22af0922be3e + mw421eb536_6e19_4409_acd1_855b2970e072)
311. APC_maturation_ID: APC => mAPC
   rate = mw9148b1c9_dc8c_4f28_be36_70a8c5b43a2a
   APC maturation with antigen uptake at injection site
312. P1_consumption_ID: P1_GVAX => (nothing)
   rate = mw891d1019_3bf6_424a_874e_f67570cd7e9a * mw9148b1c9_dc8c_4f28_be36_70a8c5b43a2a
   Antigen consumption tied to APC maturation events
313. P1_GVAX_presentation_ID: (nothing) => P1 [V_e]
   rate = mw795ae515_92e4_4074_8156_1ff68ee7a980 * mwcd72394b_81c8_40bc_9136_42237090f102 * mwf7a13b52_5749_41d2_9fdc_d35d78db2bad / mwd28b2751_19af_4af9_9d17_3fe312cebb4a * mw17d4c5d0_1f98_426a_a16b_e1fad7396fbf
   Vaccine antigen feeds the shared endosomal pMHC pool (raises H_P1); copy of tumor-antigen uptake with k_up->k_GVAX_present, V_T.P1->V_ID.P1_GVAX/V_ID (audit consensus #2)
314. APC_death_ID: APC => (nothing)
   rate = mweabf2fbf_c6a4_43c2_9291_3d9764431931 * mwabe3dba6_9865_4672_aa9f_22af0922be3e
   APC death at injection site
315. mAPC_death_ID: mAPC => (nothing)
   rate = mwc5463da2_c109_4c88_b1c2_b89db008b219 * mw421eb536_6e19_4409_acd1_855b2970e072
316. mAPC_migration_ID_LN: mAPC => mcDC2 [V_LN]
   rate = mw89c20956_0405_4670_931a_475b0ce75891 * mw421eb536_6e19_4409_acd1_855b2970e072 / (1 + mwd759cb35_a8ef_4a31_a4cf_28bf5240d404 / mw84733bd5_4843_47dd_8073_433e504d5e00)
317. cDC1_Ag_transfer_LN: cDC1 [V_LN] => mcDC1 [V_LN]
   rate = mwcff1d249_0e90_40be_a888_7fb8affff9f0 * mwa54de2ea_171b_455e_864a_a6ef9b94e136 * mwd759cb35_a8ef_4a31_a4cf_28bf5240d404
   Antigen transfer from GVAX-derived mcDC2 to LN-resident cDC1 (Ferris 2022). Catalytic by design: mcDC2 is the antigen donor and is not consumed (one migratory DC cross-dresses many resident cDC1). No antigen species moves in this reaction, so there is nothing to conserve here -- it is a count-gated cDC1->mcDC1 maturation; the antigen-LOAD dependence enters downstream at the H_P1-gated CD8 priming step (Teff_module). Bounded, not runaway: V_LN.cDC1 is the consumed substrate and is replenished only by its homeostatic source (APC_module), and the effective first-order rate k_cDC1_Ag_transfer*mcDC2 ~ 1e-3..1e-1/day stays well below cDC1 turnover. Audit m1-A11: no change.
318. Cy_degradation: Cy => (nothing)
   rate = mw8e467c0d_f872_41d1_b8e8_5a796d4ddd0d * mw065ee6b2_1440_4f2b_b4a3_3d9db144cf4c
   Cyclophosphamide clearance (t1/2 ~12-24 hours)
319. Cy_eff_buildup: (nothing) => Cy_eff
   rate = mwc3a01862_fb78_45ec_90b7_991b9e6c320a * mw065ee6b2_1440_4f2b_b4a3_3d9db144cf4c / (mwe8cb7ebe_541a_4eb3_b64b_ea502fe76316 + mw065ee6b2_1440_4f2b_b4a3_3d9db144cf4c)
   Build-up of the durable Cy PD effect compartment from drug exposure
320. Cy_eff_decay: Cy_eff => (nothing)
   rate = mw7aaf4b58_686b_4064_8c5d_d96a7244ffec * mw258b31ee_cd58_46e0_9e87_80f0d4b25473
   Decay of the durable Cy PD effect compartment (sets Treg-suppression duration)
321. Cy_Treg_depletion: Treg [V_T] => (nothing)
   rate = mwfd22d248_da00_45aa_988e_1d68743ead6e * mwf51ffa5c_d490_4e75_87b5_e49121af977f * mw065ee6b2_1440_4f2b_b4a3_3d9db144cf4c / (mwe8cb7ebe_541a_4eb3_b64b_ea502fe76316 + mw065ee6b2_1440_4f2b_b4a3_3d9db144cf4c)
   Selective Treg depletion by low-dose cyclophosphamide
322. Reaction_322: (nothing) => CD8 [V_T]
   rate = mw56d79f1c_5df4_43fe_b450_b02d23051c46 * mw6d420699_f54b_433b_95b5_b095e9f17d26 * mwba43aeb1_c845_4ec2_bcf3_90a4da45ec70 / (1 + mw6be35393_511b_454c_9f40_40eb2e651a8b / (mwccd4f934_5a46_41b9_aef7_771ca6d27964 * mw17b20b77_5482_4e77_94bb_38244168aa38 + mwcd72394b_81c8_40bc_9136_42237090f102))
   GVAX-vaccine-gated in-situ tumor CD8 proliferation increment (Lutz 2014 Ki-67+ CD8 within intratumoral TLAs); H_P1_spread-gated (0 without vaccine), saturating in CD8_T_tot density. The treatment-differential half of cd8_fc, decoupled from the constitutive k_CD8_T_pro so baseline cd8_density is untouched. Acts on bulk V_T.CD8 (the non-LA countable pool), not the small CD8_TLA sub-pool -- see header note.
323. Reaction_323: CD8 [V_T] => CD8_TLA
   rate = mwae2eb755_1d44_4d4d_9475_472aed438288 * mw358f4f3a_ab84_41c9_b84f_4d1b1691fc75 * mw6d420699_f54b_433b_95b5_b095e9f17d26
   Intratumoral CD8 sequestration into the TLA niche (scaled by the TLA AREA fraction a_TLA ~0.0055, Hiraoka 2015 — NOT the 0-1 niche-formation dial TLA, which saturates ~0.82 and over-sequestered CD8 ~150x, draining the non-LA bulk pool). Count partition matches the tla_seq_release_partition submodel target.
324. Reaction_324: CD8_TLA => CD8 [V_T]
   rate = mw756c38d1_ce2e_43d2_9b74_34306517da82 * mwaa218878_7ea2_434c_96d3_448b6b29016c
   Within-TLA resting CD8 return to the bulk intratumoral pool (residence turnover)
325. Reaction_325: CD8_TLA_act => CD8 [V_T]
   rate = mw756c38d1_ce2e_43d2_9b74_34306517da82 * mw5bcd9a6f_a477_4baf_a0d2_c8d957dbde80
   Activated within-TLA CD8 residence turnover to bulk (same k_TLA_release as resting; decouples within-TLA NUMBER from the CD137+ activation fraction so Arm C/B number ratio stays ~1, Heumann Suppl Fig 9)
326. Reaction_326: CD8_TLA => CD8_TLA_act
   rate = mwf27b0872_4f1d_4e51_b7fd_fb77dc3c9f1b * (mwd51b9a43_51c7_4b1d_9461_b9b83e77a8f7 + (1 - mwd51b9a43_51c7_4b1d_9461_b9b83e77a8f7) * mw5801e362_5bb1_436f_8103_fb33bfdc79bc) * mwaa218878_7ea2_434c_96d3_448b6b29016c
   CD8_TLA -> CD137+ activated state; driven by the durable exposure LATCH L_CD137 (not instantaneous H_CD137_T) so the CD137+ fraction persists to d21 after single-dose urelumab washes out (Heumann Arm C ~83%); f_act_base floor keeps Arms A/B low
327. Reaction_327: CD8_TLA_act => CD8_TLA
   rate = mw51484641_f98e_469a_bdf4_2263c1eb36c6 * mw5bcd9a6f_a477_4baf_a0d2_c8d957dbde80
   Loss of CD137+ activation state (sets the ~75% asymptote with k_CD137_act)
328. Reaction_328: CD8_TLA_act => CD8_vic
   rate = mw8e134875_a9d4_443d_af0f_e24ff790086a * mw5bcd9a6f_a477_4baf_a0d2_c8d957dbde80
   Activated within-TLA CD8 egress to the neoplastic vicinity effector pool CD8_vic (Fig 5d 2-4% subset; the urelumab antitumor effector export)
329. Reaction_329: CD8_vic => CD8 [V_T]
   rate = mw6d676a28_2d59_427f_98f2_0a6bf5f91ca8 * mw5d429209_1b07_4116_827f_4871611ec940
   Vicinity effector (CD8_vic) turnover back to bulk CD8 (effector-memory durability; slow)
330. Reaction_330: C1 => C_x
   rate = mwcb97a9c5_4b1f_4520_aacb_3fd9490fa2d5 * mw0c5ae135_8e9b_4e40_8c7f_cffeafb74ffb
   Cancer cell killing by egressed vicinity effectors (CD8_vic; throttle-bypassing, urelumab antitumor pathway)
331. Reaction_331: CD8_pex => CD8 [V_T]
   rate = mw971b3c82_4726_483e_ba62_392bc0a25a4f * mw9f5d085e_2491_4792_8f4b_6c5e8e83425a * mwd9bf3759_f96c_4fd3_82b2_1e283d2a7abd * mw0361b4f3_fbb4_4bf4_b3ea_227611fc64bb
   Urelumab/4-1BB reinvigoration, FUNCTIONAL fate: CD137-driven Tpex differentiation to functional (transitory-effector) CD8, fraction f_CD137_func of the total CD137 Tpex exit flux (gated by H_CD137_T; synergizes with anti-PD-1 k_reinvig)
332. Reaction_332: CD8_pex => CD8_exh
   rate = mw971b3c82_4726_483e_ba62_392bc0a25a4f * mw9f5d085e_2491_4792_8f4b_6c5e8e83425a * mwd9bf3759_f96c_4fd3_82b2_1e283d2a7abd * (1 - mw0361b4f3_fbb4_4bf4_b3ea_227611fc64bb)
   Urelumab/4-1BB, TERMINAL fate: CD137-driven Tpex terminal differentiation to CD8_exh, fraction (1-f_CD137_func) of the total CD137 Tpex exit flux (Pichler 2023 — the biologically-correct cost arm the prior pure-functional reflux omitted)
333. Reaction_333: (nothing) => CD8_pex
   rate = mw047690bc_4cfc_49e2_a9f7_0272cfe1c057 * mw9f5d085e_2491_4792_8f4b_6c5e8e83425a * mwd9bf3759_f96c_4fd3_82b2_1e283d2a7abd * (1 - mw9f5d085e_2491_4792_8f4b_6c5e8e83425a / (mwca91c7b4_ade6_473a_b770_b43ebc91a749 * mw17b20b77_5482_4e77_94bb_38244168aa38 + mwcd72394b_81c8_40bc_9136_42237090f102))
   Urelumab/4-1BB CD137-driven Tpex proliferation (self-renewal); generative but H_CD137_T-gated (zero at baseline/Arms A/B) and niche-capped by rho_pex_max (Pichler 2023 proliferation; anchorable from Li 2023 Ki67)

Rules and equations
- mw17b20b77_5482_4e77_94bb_38244168aa38 = mw7a789c66_a2b9_40e3_8baa_4b587f6c60bf + ((mw0a99437c_9d41_4050_a363_184fe25faa6a + mw0437334f_b583_45ed_91ca_2ba10e33bb97) * mw383454b3_4b95_4db8_bffc_dd0da6cf221e + (mwedc2586d_0030_41de_8b3f_cf15ccda7fc9 + mw9f5d085e_2491_4792_8f4b_6c5e8e83425a + mw71b6642c_ab51_420d_b585_e42a8d4fc242 + mw2a7fbd51_b769_4265_ab8a_abff2199be78) * mwdc7121ef_f224_4332_8d00_0adcad0deba7 + mw5efccc99_2273_4d67_93b4_2a0a9b5028e3 * mw643e805b_b36f_44b0_8fc5_b0939da4541e + mw8ce20c26_9809_40e3_9dd7_01440e1c9bb6 * mw437de9e3_62ee_4f45_ae38_f44890cc07fb + mwc389aac0_969d_44c4_8f93_550397c9b65c * mw508d83fe_7394_4189_a743_451e07e10836 + mw7d63d6f6_8717_4940_adb3_14c4395c47f1 * mwfa8b5633_5ca0_4127_84bc_3295d03933fd + mw4a18fb8a_e2ea_4374_ac90_97804f40e2f7 * mwea2dbc94_f57c_4c2d_8973_16be5f4f450d) / mw4535ce56_0abb_4df5_837e_662ea5c7289b + mw9fffefb8_cdd1_4ce2_b0c0_89fd7c176392 / mwe8007b43_370e_49ca_90ec_213f1afa1899
- mw0437334f_b583_45ed_91ca_2ba10e33bb97 = 0 * mwcd72394b_81c8_40bc_9136_42237090f102 + mw0c5ae135_8e9b_4e40_8c7f_cffeafb74ffb
- mw2a7fbd51_b769_4265_ab8a_abff2199be78 = 0 * mwcd72394b_81c8_40bc_9136_42237090f102 + mwf51ffa5c_d490_4e75_87b5_e49121af977f + mw6d420699_f54b_433b_95b5_b095e9f17d26 + mw208a5674_dcd4_4819_bdff_7ea0a209fe30
- mw11bc2037_bbdb_4017_8183_492a6b629bc4 = 0 * mwcd72394b_81c8_40bc_9136_42237090f102 + mwcde9e31d_a47b_46f2_961a_4642d0d9289e + mw55243d89_7e0b_4336_8b2a_361ec7d0c33d + mw52a3c349_20cd_4c4b_9c03_c898dc5c1d82
- mw97a8878f_404b_418a_b977_e5b6d48c467d = 0 * mwcd72394b_81c8_40bc_9136_42237090f102 / mwe01b94f5_0335_416e_8d24_764f95deb5ff + (mw2139c410_70c7_4793_8350_8d9b805219b5 + mw5a60de93_00c7_42f0_a7e6_7c5ca7f3e79b) * mw0c5ae135_8e9b_4e40_8c7f_cffeafb74ffb + mw880d6b0e_d86c_4d85_972d_4e2ed13759e4 * mw0c5ae135_8e9b_4e40_8c7f_cffeafb74ffb + mw6ffc981b_69a9_4b54_88e7_b7c4d80d5309 * mw0c5ae135_8e9b_4e40_8c7f_cffeafb74ffb * mw46f59587_50a2_4436_88b8_96cfe271a4ee / (mw46f59587_50a2_4436_88b8_96cfe271a4ee + mw79b1549a_ddbd_445e_ab9d_c6a007269cd6 * mw0437334f_b583_45ed_91ca_2ba10e33bb97 + mwcd72394b_81c8_40bc_9136_42237090f102) * (1 - mwcb844e4b_6253_4e35_a2bb_9e488fa95d7c) * (1 - mw7a540062_4008_4602_a8aa_3eab250b427d) + mw674ba3e1_f25b_4c77_bc86_730fa82e5392 * mw0c5ae135_8e9b_4e40_8c7f_cffeafb74ffb * mwc109df34_65c9_45cb_a62d_05b7d0dae682 / (mwc109df34_65c9_45cb_a62d_05b7d0dae682 + mw62ffbdd8_746c_4ea2_8562_563d6ac460e6 * mw0437334f_b583_45ed_91ca_2ba10e33bb97 + mwcd72394b_81c8_40bc_9136_42237090f102) * (1 - mw86078612_4868_4353_85c0_c46ce5f8d9f2) * (1 - mwd69e64c2_c293_4887_8f42_22ccf1233756) * (1 - mw90c7d35d_ecf2_49a7_ba36_54a8122a4a22) * (1 + mwd41b38bb_9a6e_435d_8a88_6e30e8ca3a37) + mwcb97a9c5_4b1f_4520_aacb_3fd9490fa2d5 * mw0c5ae135_8e9b_4e40_8c7f_cffeafb74ffb
- mw5a60de93_00c7_42f0_a7e6_7c5ca7f3e79b = 0 / mwe01b94f5_0335_416e_8d24_764f95deb5ff
- mwca3b476a_93a9_4bd5_a4d6_a619bf45c129 = (mw3de8aa57_7f6b_41c7_8906_293375b22f07 + mw16d13442_f7d3_4467_aeda_b820f844034e + mw0179b5ac_bb16_4e5d_bb27_aae0d84dd3dd * (mw11635a97_494f_4ce3_b104_95e3d79bb2a5 * mw7d63d6f6_8717_4940_adb3_14c4395c47f1 + mw0f627ef6_eed6_4c85_ad82_1e855c812a2a * mwc389aac0_969d_44c4_8f93_550397c9b65c + mw08841adc_e5f6_4992_8e06_0f5acc2c6e47 * mw4a18fb8a_e2ea_4374_ac90_97804f40e2f7)) * (1 - mw1f49a0c2_43ac_4943_9d0e_4866900b5e20 / (mw1f49a0c2_43ac_4943_9d0e_4866900b5e20 + mwd99fe512_c28f_4963_9938_b77d296e389a))
- mw3142f59e_41af_47d3_a159_500916c7b3a7 = mwf51ffa5c_d490_4e75_87b5_e49121af977f
- mwbb5235db_7ba1_4295_ba7a_8280c3ef17f3 = mwdd0c9ecf_2a09_475b_aa18_5703512f9a75 / (mwdd0c9ecf_2a09_475b_aa18_5703512f9a75 + mw6df5c588_d6e1_4f1e_8104_d59ddceae5c2)
- mw9579c517_3a42_4f7a_8aa3_2a4242fd9d66 = mw16d13442_f7d3_4467_aeda_b820f844034e / mw17b20b77_5482_4e77_94bb_38244168aa38 / mw45acb6b4_91c6_4eb1_abb5_950bb1dcf432
- mw0c97758d_409a_4013_b7e5_55dac1de01f9 = mw9579c517_3a42_4f7a_8aa3_2a4242fd9d66^mwe29c41ac_2c04_4353_8c2c_77c95f330de2 / (1 + mw9579c517_3a42_4f7a_8aa3_2a4242fd9d66^mwe29c41ac_2c04_4353_8c2c_77c95f330de2)
- mw8f658b34_9dbb_4b82_9a07_f0890724f17e = 1 / mwa867ff39_b23c_4c71_9b71_7f0e76d2a377
- mw880d6b0e_d86c_4d85_972d_4e2ed13759e4 = mwa0315d98_4993_45ed_a92a_76cadfd05765 * mw91f7b730_99a0_4979_b883_9deff7432862 * mw6d420699_f54b_433b_95b5_b095e9f17d26 / mw17b20b77_5482_4e77_94bb_38244168aa38 / mwcd72394b_81c8_40bc_9136_42237090f102 * (1 - mwcbe9ae47_365f_49ec_b841_d0f163ccc779) * mw6d420699_f54b_433b_95b5_b095e9f17d26 / (mw6d420699_f54b_433b_95b5_b095e9f17d26 + mw8f658b34_9dbb_4b82_9a07_f0890724f17e * mw3142f59e_41af_47d3_a159_500916c7b3a7 + mwcd72394b_81c8_40bc_9136_42237090f102) * (1 - mw094dc966_a5e5_4a81_a324_b8ac1561caff) * (1 - mw90c7d35d_ecf2_49a7_ba36_54a8122a4a22) * (1 - mwef0cbfa3_81fd_4156_b2ab_2efbbd994189 * mwdcf23b48_37d5_43a0_8b0d_47c90c187c3b)
- mwb232664f_ae6a_4499_afa9_48b040e89634 = mw97a8878f_404b_418a_b977_e5b6d48c467d / (mw97a8878f_404b_418a_b977_e5b6d48c467d + mw24a30dbf_021d_406a_b364_bc4071638987)
- mwa4624873_9df9_4500_a5c7_146883a41e73 = mwe2b4be54_458f_43c3_9c95_eb501a93b6f2 / (mwe2b4be54_458f_43c3_9c95_eb501a93b6f2 + mwb991547a_8d12_4580_a1d4_0b0e2f6e00fb)
- mw9795d08a_a645_4d8b_a4c1_3d3cb4093e0f = mw83c7e224_e83c_48d1_942f_e1fe98d78fbd + mwa564ae04_c11c_45e2_b396_545e98cc70af
- mw8982e350_0587_46d5_90fa_0072a2bf2477 = mwfe1c003e_a6da_4c6d_aa16_da67b767ae69 + mw4599be52_af4d_444e_b50d_6b2bde91342f
- mwedc72e26_980f_4f2a_8880_d2d4734a1734 = mw34a75865_dcd4_4a00_b1ef_5d686b0f5fe9 + mwd759cb35_a8ef_4a31_a4cf_28bf5240d404
- mwca9ab513_4221_4f2b_9a1a_3f3d876c17b1 = mw68ed1e31_da7f_4d09_9a2a_9e6ed9cbfcf5 * mwd759cb35_a8ef_4a31_a4cf_28bf5240d404 / (mw68ed1e31_da7f_4d09_9a2a_9e6ed9cbfcf5 * mwd759cb35_a8ef_4a31_a4cf_28bf5240d404 + mw8df3b799_75e6_4684_b645_35b370656731 * mw78db7930_046c_43f9_94fc_c31984e9bf64 + mwcd72394b_81c8_40bc_9136_42237090f102)
- mw70349f20_5059_4215_831a_390e9d219219 = mw9a4f04b7_8f5e_4357_98f3_dc3819d249d8 / (mw9a4f04b7_8f5e_4357_98f3_dc3819d249d8 + mw0f84f70b_820a_4b7c_be3f_752d2babc59b) * (mw6c6cb312_ef81_4ac5_8274_5647eef2d72a / (mw9a4f04b7_8f5e_4357_98f3_dc3819d249d8 + mw6c6cb312_ef81_4ac5_8274_5647eef2d72a))^mw7360b7f3_0d7b_4904_bbc3_36f2d48e7c06 * 0.5 * (mwde65fc6e_7f79_4914_9505_983dd82f19fd / mw78db7930_046c_43f9_94fc_c31984e9bf64 + mwbad87cab_b71c_4ebb_ba2d_3bd237252603 + mw9a4f04b7_8f5e_4357_98f3_dc3819d249d8 / mw7f1aff73_db30_41be_a18b_e230f29bfc5f - mwbad87cab_b71c_4ebb_ba2d_3bd237252603 * sqrt(max(((mwde65fc6e_7f79_4914_9505_983dd82f19fd / mw78db7930_046c_43f9_94fc_c31984e9bf64 + mwbad87cab_b71c_4ebb_ba2d_3bd237252603 + mw9a4f04b7_8f5e_4357_98f3_dc3819d249d8 / mw7f1aff73_db30_41be_a18b_e230f29bfc5f) / mwbad87cab_b71c_4ebb_ba2d_3bd237252603)^2 - 4 * mwde65fc6e_7f79_4914_9505_983dd82f19fd / mw78db7930_046c_43f9_94fc_c31984e9bf64 / mwbad87cab_b71c_4ebb_ba2d_3bd237252603, 0)))
- mwbcc662dc_df4a_49d8_90cd_8be2bd704603 = mw70349f20_5059_4215_831a_390e9d219219 / (mw70349f20_5059_4215_831a_390e9d219219 + mw2abeb4bb_3f16_45ce_ae03_e49366f4a9c0)
- mw5245708a_1bef_4f99_9b62_9b3ab6be4f19 = mw4b5497e0_5714_4b4b_842b_023af1ee4342 / (mw4b5497e0_5714_4b4b_842b_023af1ee4342 + mwe1e75406_1923_4ca7_bacc_97b20e67d938) * (mwc738f93e_caf8_40bd_a34c_6af2b28ed4f5 / (mw4b5497e0_5714_4b4b_842b_023af1ee4342 + mwc738f93e_caf8_40bd_a34c_6af2b28ed4f5))^mwf53e9656_f0fc_4e5e_b1dc_3677287b7d71 * 0.5 * (mwb37cd0bb_22f1_44ab_9e4f_27fc6f39b151 / mw90ec4ee7_8c58_4c79_85ec_c7b4c897cc9d + mw5eba4243_493c_48a3_a80a_cd14a583cbad + mw4b5497e0_5714_4b4b_842b_023af1ee4342 / mw5ffb4b40_6fb4_4630_bd49_ad41404b80ba - mw5eba4243_493c_48a3_a80a_cd14a583cbad * sqrt(max(((mwb37cd0bb_22f1_44ab_9e4f_27fc6f39b151 / mw90ec4ee7_8c58_4c79_85ec_c7b4c897cc9d + mw5eba4243_493c_48a3_a80a_cd14a583cbad + mw4b5497e0_5714_4b4b_842b_023af1ee4342 / mw5ffb4b40_6fb4_4630_bd49_ad41404b80ba) / mw5eba4243_493c_48a3_a80a_cd14a583cbad)^2 - 4 * mwb37cd0bb_22f1_44ab_9e4f_27fc6f39b151 / mw90ec4ee7_8c58_4c79_85ec_c7b4c897cc9d / mw5eba4243_493c_48a3_a80a_cd14a583cbad, 0)))
- mw8c14ad38_60ec_4c68_8e7b_06d4f0e02b95 = mw5245708a_1bef_4f99_9b62_9b3ab6be4f19 / (mw5245708a_1bef_4f99_9b62_9b3ab6be4f19 + mw44b975d4_a8be_4c29_8c89_625b157e1490)
- mwc6055407_26e1_46ba_bf45_28cc656ea6a8 = mw5a4158d3_6a68_4c3f_9e91_5d1afc96bdec + mwd333fe7d_096a_450f_af6e_1c1b7dc5ec5f + mw5de18d6e_1bb7_424b_b37e_70e426449056 + 2 * mwc9a21839_5e8c_454e_ba93_f6d3ef459935 + mwaa1f0058_884f_414d_872e_f51bf7460881 + mwe31ccf0a_4507_486f_910f_8a024ab5d70b + mw82c0bd58_c161_4f85_a9c8_889733357df0